Decrease, Translocator protein (TSPO) leads to Reduction, Cholesterol transport in mitochondria
Key event relationship 437, AOP-Wiki
Upstream event: Decrease, Translocator protein (TSPO)
Downstream event: Reduction, Cholesterol transport in mitochondria

Taxa (evidence): rat (moderate), human (low), mice (low)

Part of:
- PPARα activation in utero leading to impaired fertility in males (AOP 18)

Description:
Translocator Protein (TSPO) mediates the first step of cholesterol transport to the inner mitochondrial membrane cytochrome P-450 side chain cleavage enzyme (P450scc) (Besman et al. 1989). TSPO ligands stimulate steroidogenesis and induce cholesterol movement from the outer mitochondrial membrane (OMM) to the inner mitochondrial membrane (IMM) (Besman et al. 1989). Therefore reduced amount/activity of the TSPO impairs the cholesterol delivery that is necessary for the hormone biosynthesis.

Biological plausibility:
The TSPO was first identified as a peripheral tissue diazepam binding site [known as peripheral-type benzodiazepine receptor (PBR)] and since then it has been implicated in many cellular processes. Amongst these are steroid biosynthesis, protein import, heme biosynthesis, immunomodulation, cellular respiration and oxidative processes. The TSPO is present in virtually all mammalian peripheral tissues (Zisterer and Williams 1997), however highly prominent TSPO protein expression has been identified in steroidogenic tissues (R. R. Anholt et al. 1985),(Wang, Fan, and Papadopoulos 2012). The presence of TSPO was confirmed in Leydig and Sertoli cells (Morohaku, Phuong, and Selvaraj 2013), granulosa cells (Amsterdam and Suh 1991) and to lesser extent in thecal cells (Morohaku, Phuong, and Selvaraj 2013). In subcellular fractions, binding sites for the TSPO were identified to be present in the OMM (R. R. Anholt et al. 1985), (R. Anholt et al. 1986).

Empirical evidence:
The decreased TSPO protein levels leads to decreased cholesterol transport into Leydig cells (Gazouli 2002), (Borch et al. 2006). Moreover, Thompson et al., observed decreased uptake of cholesterol in Leydig cell mitochondria upon exposure to phthalates (Thompson, Ross, and Gaido 2004).

Uncertainties and inconsistencies:
Targeted disruption of TSPO in rat Leydig R2C cells reduced steroidogenesis (Papadopoulos et al. 1997). However, recent experiments with TSPO knockdown in steroidogenic cells was not shown to affect steroid hormone biosynthesis (Tu et al. 2014) as well as in a specific deletion of TSPO in steroidogenic Leydig cells did not impair their synthesis of testosterone (Morohaku et al. 2014). As stated in the recent review "At this point in time, a functional designation for TSPO is still actively being sought" (Selvaraj, Stocco, and Tu 2015).

Taxonomic applicability:
Rat (Papadopoulos et al., 1997)

References:
Amsterdam, A., & Suh, B. S. (1991). An inducible functional peripheral benzodiazepine receptor in mitochondria of steroidogenic granulosa cells. Endocrinology, 129(1), 503–10. doi:10.1210/endo-129-1-503 Anholt, R., Pedersen, P., De Souza, E., & Snyder, S. (1986). The peripheral-type benzodiazepine receptor. Localization to the mitochondrial outer membrane. J. Biol. Chem., 261(2), 576–583. Anholt, R. R., De Souza, E. B., Oster-Granite, M. L., & Snyder, S. H. (1985). Peripheral-type benzodiazepine receptors: autoradiographic localization in whole-body sections of neonatal rats. The Journal of Pharmacology and Experimental Therapeutics, 233(2), 517–26.
Besman, M. J., Yanagibashi, K., Lee, T. D., Kawamura, M., Hall, P. F., & Shively, J. E. (1989). Identification of des-(Gly-Ile)-endozepine as an effector of corticotropin-dependent adrenal steroidogenesis: stimulation of cholesterol delivery is mediated by the peripheral benzodiazepine receptor. Proceedings of the National Academy of Sciences of the United States of America, 86(13), 4897–901.
Borch, J., Metzdorff, S. B., Vinggaard, A. M., Brokken, L., & Dalgaard, M. (2006). Mechanisms underlying the anti-androgenic effects of diethylhexyl phthalate in fetal rat testis. Toxicology, 223(1-2), 144–55. doi:10.1016/j.tox.2006.03.015
Gazouli, M. (2002). Effect of Peroxisome Proliferators on Leydig Cell Peripheral-Type Benzodiazepine Receptor Gene Expression, Hormone-Stimulated Cholesterol Transport, and Steroidogenesis: Role of the Peroxisome Proliferator-Activator Receptor . Endocrinology, 143(7), 2571–2583. doi:10.1210/en.143.7.2571
Morohaku, K., Pelton, S. H., Daugherty, D. J., Butler, W. R., Deng, W., & Selvaraj, V. (2014). Translocator protein/peripheral benzodiazepine receptor is not required for steroid hormone biosynthesis. Endocrinology, 155(1), 89–97. doi:10.1210/en.2013-1556
Morohaku, K., Phuong, N. S., & Selvaraj, V. (2013). Developmental expression of translocator protein/peripheral benzodiazepine receptor in reproductive tissues. PloS One, 8(9), e74509. doi:10.1371/journal.pone.0074509
Papadopoulos, V., Amri, H., Li, H., Boujrad, N., Vidic, B., & Garnier, M. (1997). Targeted disruption of the peripheral-type benzodiazepine receptor gene inhibits steroidogenesis in the R2C Leydig tumor cell line. The Journal of Biological Chemistry, 272(51), 32129–35.
Selvaraj, V., Stocco, D. M., & Tu, L. N. (2015). TRANSLOCATOR PROTEIN (TSPO) AND STEROIDOGENESIS: A REAPPRAISAL. Molecular Endocrinology (Baltimore, Md.), me20151033. doi:10.1210/me.2015-1033
Thompson, C. J., Ross, S. M., & Gaido, K. W. (2004). Di(n-butyl) phthalate impairs cholesterol transport and steroidogenesis in the fetal rat testis through a rapid and reversible mechanism. Endocrinology, 145(3), 1227–37. doi:10.1210/en.2003-1475
Tu, L. N., Morohaku, K., Manna, P. R., Pelton, S. H., Butler, W. R., Stocco, D. M., & Selvaraj, V. (2014). Peripheral benzodiazepine receptor/translocator protein global knock-out mice are viable with no effects on steroid hormone biosynthesis. The Journal of Biological Chemistry, 289(40), 27444–54. doi:10.1074/jbc.M114.578286
Wang, H.-J., Fan, J., & Papadopoulos, V. (2012). Translocator protein (Tspo) gene promoter-driven green fluorescent protein synthesis in transgenic mice: an in vivo model to study Tspo transcription. Cell and Tissue Research, 350(2), 261–75. doi:10.1007/s00441-012-1478-5
Zisterer, D. M., & Williams, D. C. (1997). Peripheral-type benzodiazepine receptors. General Pharmacology, 29(3), 305–14.